Eleutheroside E Ameliorates D-Gal-Induced Senescence in Human Skin Fibroblasts Through PI3K/AKT Signaling
Eleutheroside E Ameliorates D-Gal-Induced Senescence in Human Skin Fibroblasts Through PI3K/AKT Signaling. Xiangyu Ma, et al. Curr Issues Mol Biol. 2025 Nov;47(11). PMC12651327, F11

EE attenuates D-gal-induced cellular senescence in HSF by modulating oxidative stress, apoptosis, and the PI3K-AKT pathway

Text mining of the figure suggests these Homo sapiens genes: SOD1, SOD2, SOD3, CAT, CRAT, BAX, AKT1, AKT2, AKT3, PIK3CA, PIK3CB, PIK3CD, PIK3CG, PIK3R3, PIK3R4, PIK3R5, PIK3R6, PIK3R1, PIK3R2
